Bordbar2011_TissueSpecific-Adipocyte_MetabolicNetwork (BioModels MODEL1111070000): Glycolysis/Gluconeogenesis
Organism: Homo sapiens
12 reactions and 49 genes.

1. hexokinase (D-glucose:ATP) (HEX1), EC 2.7.1.1, 2.7.1.2
   ATP + D-Glucose → ADP + D-Glucose 6-phosphate + H+  (cytoplasm)
   Genes: NM_033508.1 or NM_002115.1 or NM_033500.1 or NM_033507.1 or NM_025130.2 or NM_033497.1 or NM_000188.1 or NM_000189.4 or NM_000162.2 or NM_033496.1 or NM_033498.1

2. glucose-6-phosphate isomerase (PGI), EC 5.3.1.9
   D-Glucose 6-phosphate ⇌ D-Fructose 6-phosphate  (cytoplasm)
   Genes: NM_000175.2

3. phosphofructokinase (PFK), EC 2.7.1.11
   ATP + D-Fructose 6-phosphate → ADP + D-Fructose 1,6-bisphosphate + H+  (cytoplasm)
   Genes: NM_002626.4 or NM_001002021.1 or NM_000289.3 or NM_002627.3 or (NM_000289.3 and NM_001002021.1) or (NM_000289.3 and NM_002626.4) or (NM_001002021.1 and NM_002627.3) or (NM_002626.4 and NM_002627.3)

4. fructose-bisphosphate aldolase (FBA), EC 4.1.2.13
   D-Fructose 1,6-bisphosphate ⇌ Dihydroxyacetone phosphate + Glyceraldehyde 3-phosphate  (cytoplasm)
   Genes: NM_184041.1 or NM_005165.2 or NM_184043.1 or NM_000034.2 or NM_000035.2

5. triose-phosphate isomerase (TPI), EC 5.3.1.1
   Dihydroxyacetone phosphate ⇌ Glyceraldehyde 3-phosphate  (cytoplasm)
   Genes: NM_000365.4

6. glyceraldehyde-3-phosphate dehydrogenase (NAD) (GAPD), EC 1.2.1.12, 1.2.1.59
   Glyceraldehyde 3-phosphate + Nicotinamide adenine dinucleotide + Phosphate ⇌ 3-Phospho-D-glyceroyl phosphate + H+ + Nicotinamide adenine dinucleotide - reduced  (cytoplasm)
   Genes: NM_014364.3 or NM_002046.3

7. phosphoglycerate kinase (PGK), EC 2.7.2.3
   3-Phospho-D-glyceroyl phosphate + ADP ⇌ 3-Phospho-D-glycerate + ATP  (cytoplasm)
   Genes: NM_138733.2 or NM_000291.2

8. phosphoglycerate mutase (PGM), EC 5.4.2.1, 5.4.2.11, 5.4.2.12
   3-Phospho-D-glycerate ⇌ D-Glycerate 2-phosphate  (cytoplasm)
   Genes: NM_199186.1 or NM_001724.3 or NM_000290.2 or NM_001029891.2 or NM_002629.2

9. enolase (ENO), EC 4.2.1.11
   D-Glycerate 2-phosphate ⇌ H2O + Phosphoenolpyruvate  (cytoplasm)
   Genes: NM_001975.2 or NM_001976.2 or NM_053013.1 or NM_001428.2

10. pyruvate kinase (PYK), EC 2.7.1.40
   ADP + H+ + Phosphoenolpyruvate → ATP + Pyruvate  (cytoplasm)
   Genes: NM_000298.4 or NM_182471.1 or NM_181871.2 or NM_002654.3 or NM_182470.1

11. L-lactate dehydrogenase (LDH_L), EC 1.1.1.27
   L-Lactate + Nicotinamide adenine dinucleotide ⇌ H+ + Nicotinamide adenine dinucleotide - reduced + Pyruvate  (cytoplasm)
   Genes: (NM_002300.3 and NM_005566.1) or NM_005566.1 or NM_144972.3 or NM_033195.1 or NM_002300.3 or NM_002301.2 or NM_017448.1 or NM_018314.2

12. fructose-bisphosphatase (FBP), EC 3.1.3.11
   D-Fructose 1,6-bisphosphate + H2O → D-Fructose 6-phosphate + Phosphate  (cytoplasm)
   Genes: NM_000507.2 or NM_003837.2